Pathway figure: Spatiotemporal regulation of hydrogen sulfide signaling in the kidney
Paper: Spatiotemporal regulation of hydrogen sulfide signaling in the kidney. Maurits Roorda, et al. Redox Biol. 2021 Jul;43:101961. PMC8065217, F1
Possible Homo sapiens genes, matched automatically to the figure's text: CBS, CAT, DAO

Caption: Metabolism of H2S. In the canonical pathway of H2S production, l-homocysteine is converted to cystathionine by CBS, which is then converted to l-cysteine by CSE. H2S is produced from l-cysteine by both CBS and CSE. A second pathway is the production of H2S by conversion of d-cysteine or α-ketoglutarate to 3-mercaptopyruvate by DAO and CAT respectively, which is subsequently converted to H2S by 3-MST. H2S catabolism occurs through persulfidation of proteins, via the formation of sulfane sulfur species, such as thiosulfate via SQR. Catabolism also occurs through the production of methyl mercaptan, also known as methanethiol, to form dimethyl sulfide. A non-enzymatic pathway allows H2S to bind to methemoglobin to form sulfhemoglobin.
